# pyridoxal 4-dehydrogenase
KEGG ortholog K18609
Symbol: pldh
EC: 1.1.1.107

Reactions catalysed
* Pyridoxal + NAD+ <=> 4-Pyridoxolactone + NADH + H+ (R01707)

Pathways
* Vitamin B6 metabolism (map00750)
* Microbial metabolism in diverse environments (map01120)

Functional classification
* Enzymes > 1. Oxidoreductases > 1.1  Acting on the CH-OH group of donors > 1.1.1  With NAD+ or NADP+ as acceptor > 1.1.1.107  pyridoxal 4-dehydrogenase

Cross-references
* COG: COG1028
* GO: 0050235

References
* Yokochi N et al. Identification of a new tetrameric pyridoxal 4-dehydrogenase as the second enzyme in the degradation pathway for pyridoxine in a nitrogen-fixing symbiotic bacterium, Mesorhizobium loti. Arch Biochem Biophys 452:1-8 (2006) doi:10.1016/j.abb.2006.06.002
